L-methionine biosynthesis via salvage pathway in Monodelphis domestica (Gray short-tailed opossum)

Class: Amino-acid biosynthesis

Sub-pathway: L-methionine from S-methyl-5-thio-alpha-D-ribose 1-phosphate
Step 5 of 6: Acireductone dioxygenase, gene ADI1, UniProt F7FKV1, EC 1.13.11.54, 1.13.11.53
  1,2-dihydroxy-5-(methylsulfanyl)pent-1-en-3-one + O2 = 4-methylsulfanyl-2-oxobutanoate + formate + 2 H(+) [RHEA:24504]
  1,2-dihydroxy-5-(methylsulfanyl)pent-1-en-3-one + O2 = 3-(methylsulfanyl)propanoate + CO + formate + 2 H(+) [RHEA:14161]
  Cofactors: Fe(2+), Ni(2+)
  Location: Cytoplasm. Nucleus. Cell membrane; Peripheral membrane protein; Cytoplasmic side
  Function: Catalyzes 2 different reactions between oxygen and the acireductone 1,2-dihydroxy-3-keto-5-methylthiopentene (DHK-MTPene) depending upon the metal bound in the active site. Fe-containing acireductone dioxygenase (Fe-ARD) produces formate and 2-keto-4-methylthiobutyrate (KMTB), the alpha-ketoacid precursor of methionine in the methionine recycle pathway. Ni-containing acireductone dioxygenase (Ni-ARD) produces methylthiopropionate, carbon monoxide and formate, and does not lie on the methionine recycle pathway. Also down-regulates cell migration mediated by MMP14.
  Evidence for the pathway: by sequence model
